MIF (macrophage migration inhibitory factor (glycosylation-inhibiting factor))
Signalling relations curated in SPIKE. Organism: Homo sapiens.

- Upstream: CREB1 activates (+) MIF by transcription regulation [Wen 2010, PMID 21084670]
- Upstream: MIR451A inhibits (-) MIF. Luciferase activity assay [Bandres 2009, PMID 19318487]
- Interacts with: MPG (Y2H) [PMID 17145710, 17353931]; TRAF6 (Y2H) [PMID 17145710, 17353931]; RNF216 (Y2H) [PMID 16169070]; PINX1 (IP) [PMID 17353931]; EIF1B (Y2H) [PMID 17145710]; TNFRSF10D (Y2H) [PMID 17145710, 17353931]; COPS5 (IP) [PMID 15757663, 16713569]; TNFRSF14 (Y2H) [PMID 17145710, 17353931]; IKBKE (Y2H) [PMID 17145710, 17353931]; VHL (Y2H) [PMID 17145710]; VCL (IP) [PMID 16189514]; FTSJ1 (Y2H) [PMID 17145710, 17353931]; HLA-B (Y2H) [PMID 17145710, 17353931]; DSTYK (Y2H) [PMID 17145710, 17353931]; CFLAR (Y2H) [PMID 17145710, 17353931]; PRKAB1 (Y2H) [PMID 17145710, 17353931]; ZNF408 (IP) [PMID 16189514]; STRN4 (IP) [PMID 16169070]; ILK (Y2H) [PMID 17145710]; FIBP (Y2H) [PMID 17145710, 17353931]; ATG5 (Y2H) [PMID 17145710, 17353931]; GORASP2 (IP) [PMID 16189514, 16713569]; FBXO11 (Y2H) [PMID 17145710, 17353931]; EPB41 (Y2H) [PMID 17145710, 17353931]; COPS6 [PMID 15757663]